A drug

[Properties]
Formula: C5680H8816N1580O1776S40
Exact mass: 128855.6936
Mol weight: 128934.98
Type: Peptide Monoclonal antibody
Sequence: EVQLLESGGG EVQPGGSLRL SCAASGFTFS DAFMYWVRQA PGKEREWVSS ISNRGLKTAY AESVKGRFTI SRDNAKNTLY LQMSSLRAED TAVYYCSRDV DADFRGQGTL VTVKPGGSGG SEVQLLESGG GEVQPGGSLR LSCAASGFTF SDAFMYWVRQ APGKEREWVS SISNRGLKTA YAESVKGRFT ISRDNAKNTL YLQMSSLRAE DTAVYYCSRD VDADFRGQGT LVTVKPGGSS GSEVQLLESG GGEVQPGGSL RLSCAASGFT FSDAFMYWVR QAPGKEREWV SSISNRGLKT AYAESVKGRF TISRDNAKNT LYLQMSSLRA EDTAVYYCSR DVDADFRGQG TLVTVKPGGG GDKTHTCPPC PAPELLGGPS VFLFPPKPKD TLMISRTPEV TCVVVDVSHE DPEVKFNWYV DGVEVHNAKT KPREEQYNST YRVVSVLTVL HQDWLNGKEY KCKVSNKALP APIEKTISKA KGQPREPQVY TLPPSRDELT KNQVSLTCLV KGFYPSDIAV EWESNGQPEN NYKTTPPVLD SDGSFFLYSK LTVDKSRWQQ GNVFSCSVMH EALHNHYTQK SLSLSPGK (Disulfide bridge: 22-96, 143-217, 264-338, 367-367', 370-370', 402-462, 508-566, 22'-96', 143'-217', 264'-338', 402'-462', 508'-566')

[Efficacy]
Antineoplastic, Anti-CD134 antibody

[Targets]
TNFRSF4 (CD134, OX40)

[Pathways of the targets]
Cytokine-cytokine receptor interaction (hsa04060)

The drug described above: Ordastobart (USAN)
KEGG drug D13100

[Classification]
Target-based classification of drugs > Signaling molecules and receptors > Cytokine receptors > Tumor necrosis factor receptors > TNFRSF4 (CD134, OX40)

[Cross-references]
CAS: 2708115-83-5
PubChem: 508750770
